Caption: Schematic illustration of the proposed signaling pathway underlying functional hyperemia deficits in EC-EGFR-KO mice. Whisker stimulation and subsequent neuronal activation, which increases perivascular K+ during neuronal repolarization, results in Kir2.1 channel activation in capillary ECs. Kir2.1 channel-initiated hyperpolarizing vasodilatory signal rapidly propagates upstream and dilates the precapillary arteriole, increasing downstream tissue perfusion. This local increase in blood flow in neuronally active regions of the brain is termed functional hyperemia, which is detected using laser Doppler flowmetry in this study. Genetic deletion of EGFR disrupts functional hyperemia in response to whisker stimulation by causing Kir2.1 channel dysfunction, which is likely attributed to lowering the level of PIP2, an essential co-factor of Kir2.1 channels.
Paper: Epidermal growth factor receptors in vascular endothelial cells contribute to functional hyperemia in the brain. Hannah R. Ferris, et al. bioRxiv. 2023 Sep 17:2023.09.15.557981. PMC10516026, F5
Pathway figure: Epidermal growth factor receptors in vascular endothelial cells contribute to functional hyperemia in the brain
